Organism: Homo sapiens
Source: OmniPath curated transcription factor targets

Targets, with the resources that list them (2):
- DDIT3 (DNA damage inducible transcript 3): CollecTRI, DoRothEA, ExTRI, TRRUST; PMID 18396163
- ATF3 (activating transcription factor 3): CollecTRI, DoRothEA, ExTRI, NTNU.Curated, TRRUST; PMID 19233874, 22989952

Transcription factor: JDP2 (Jun dimerization protein 2)
